eumelanin biosynthesis

Organism: Arabidopsis thaliana
Source: AraCyc PMN 17

Reaction steps:
1. L-dopachrome => 5,6-dihydroxyindole-2-carboxylate (EC 5.3.3.12; DOPACHROME-DELTA-ISOMERASE-RXN)
   enzyme: L-dopachrome isomerase, encoded by AT5G57170, AT5G01650, AT3G51660
2. 5,6-dihydroxyindole-2-carboxylate + dioxygen + a reduced electron acceptor => indole-5,6-quinone-2-carboxylate + 2 H2O + an oxidized electron acceptor (RXN-11406)
   no enzyme is linked to this step in the database
3. H+ + L-dopachrome => 5,6-dihydroxyindole + CO2 (RXN-11403; spontaneous)
4. 5,6-dihydroxyindole + dioxygen + a reduced electron acceptor => indole-5,6-quinone + 2 H2O + an oxidized electron acceptor (RXN-11404)
   no enzyme is linked to this step in the database
5. indole-5,6-quinone + indole-5,6-quinone-2-carboxylate + 5,6-dihydroxyindole-2-carboxylate + 5,6-dihydroxyindole => melanochrome (RXN-11408)
   no enzyme is linked to this step in the database
   follows step 2
6. n melanochrome => eumelanin (RXN-11444)
   no enzyme is linked to this step in the database

Genes (3): AT5G57170, AT5G01650, AT3G51660

Identifier: PWY-6498
Pathway class: Pigment Biosynthesis
References: PMID 4031539, 11775055

Summary:
Supporting evidence for this pathway in Arabidopsis thaliana col: Enzyme(s) that catalyzes one or more of the key reactions in this pathway were predicted in Arabidopsis thaliana col. Summary from MetaCyc: Eumelanin is a common type of melanin pigment, which is found in hair and skin. There are two types of eumelanin, black and brown, which differ by their pattern of polymer bonds. A small amount of black eumelanin in the absence of other pigments causes grey hair, while a small amount of brown eumelanin in the absence of other pigments causes yellow (blond) color hair. Spectroscopic studies of the biosynthesis of eumelanin showed that it takes place in three chromophoric phases. The first phase corresponds to the formation of the red pigment L-dopachrome (λmax 475 nm) (see L-dopa and L-dopachrome biosynthesis). The second phase corresponds to a purple intermediate, which was designated melanochrome, with a broad absorption maximum at 540 nm, and the third phase is characterized by a general absorption due to eumelanin. The oxidation of L-dopachrome to melanochrome occurs spontaneously in vitro but has been shown to be under enzymatic control in vivo. L-dopachrome is converted into two compounds - a spontaneous decarboxylation to 5,6-dihydroxyindole, and an enzymatic tautomerization to 5,6-dihydroxyindole-2-carboxylate [PMID 4031539]. Both of these products are then oxidized to quinones, which are polymerized to form melanochrome and eventually eumelanin. In vertebrates, the pathway involves the activities of three related proteins, all members of the tyrosinase gene family: tyrosinase (HS01248), tyrosinase-related protein 1 (G-11989) and tyrosinase-related protein 2 (G-11991). The enzymatic activities of tyrosinase and tyrosinase-related protein 2 (L-dopachrome tautomerase) are well established. Tyrosinase is the initial, rate-limiting enzyme of melanogenesis, catalyzing the first two steps from L-tyrosine via L-dopa to dopaquinone, which goes through a series of spontaneous reactions yielding L-dopachrome (see L-dopa and L-dopachrome biosynthesis). Subsequently, the G-11991-encoded L-dopachrome tautomerase converts L-dopachrome into 5,6-dihydroxyindole-2-carboxylate (DHICA). The role of the third family member, G-11989, is less clear. Despite its structural similarity to Tyr and Dct, the enzymatic function of Tyrp1 is controversial and might be species-specific [PMID 11775055]. A MONOMER-15620 (DHICA oxidase) activity has been demonstrated for the murine G-11989 protein [PMID 8027058, 7813420, 7855068], but in humans HS01248 and not TYRP1 performs this function [PMID 9758418, 11171088]. As Tyr and Tyrp1 are part of the melanogenic complex and are known to form heterodimers, it is possible that the main function of human Tyrp1 is to stabilize tyrosinase [PMID 7787879, 9822646, 18042623]. The two products of L-dopachrome oxidation, indole-5,6-quinone and indole-5,6-quinone-2-carboxylate, polymerize to form a mixture of different dimers and trimers, known under the name melanochrome. The polymerization can be induced by the presence of certain metal ions such as Ni2+ or Zn2+, but could also be catalyzed enzymatically by tyrosinase or by peroxidases. Different routes were shown to result in the formation of different compounds. For example, studies using 5,6-dihydroxyindole as substrate found that the predominant product was the 2-2'-linked dimer 2-(5,6-dihydroxy-1H-indol-2-yl)-1H-indole-5,6-diol when metal ions were added, but the 2-4'-linked dimer 2-(5,6-dihydroxy-1H-indol-4-yl)-1H-indole-5,6-diol when tyrosinase was added. When peroxidase was added to the reaction, the 2-4'-linked dimer was still formed, but a third product, the 2-7'-linked dimer 2-(5,6-dihydroxy-1H-indol-7-yl)-1H-indole-5,6-diol was also present. Similarly, when indole-5,6-quinone-2-carboxylate was used as substrate, the predominant product was the 4-4'-linked dimer 4-(2-carboxylato-5,6-dihydroxy-1H-indol-4-yl)-5,6-dihydroxy-1H-indole-2-carboxylate when metal ions were added, but the 4-7'-linked dimer 7-(2-carboxylato-5,6-dihydroxy-1H-indol-4-yl)-5,6-dihydroxy-1H-indole-2-carboxylate when tyrosinase was added. Defects in TYR result in various forms of albinism. Mutations in TYRP1 in mice result in brown fur, but mutations in the human gene result in a form of oculocutaneous albinism (OCA3).
